Pathway figure: Interplay between CD 36 and AMPK in modulating cellular metabolic pathways with adequate or excess dietary fat, in physiological and pathophysiological conditions
Paper: Palmitic Acid: Physiological Role, Metabolism and Nutritional Implications. Gianfranca Carta, et al. Front Physiol. 2017;8:902. PMC5682332, Figure 1
Possible Homo sapiens genes, matched automatically to the figure's text: PRKAA1, PRKAB1, PRKAG1, PRKAG3, PRKAA2, PRKAB2, PRKAG2, CD36, HNRNPU, MFAP1

Caption: Interplay between CD 36 and AMPK in modulating cellular metabolic pathways with adequate or excess dietary fat, in physiological and pathophysiological conditions. CD36 contributes, under excessive fat supply, to lipid accumulation and metabolic dysfunction signaling (Pepino et al., ) and might influence AMPK activation (Samovski et al., ). In presence of excess exogenous FA concentrations CD36 is diysfunctional and suppresses AMPK, and might contribute to the reported association of CD36 variants with metabolic complications of obesity in humans. Physiologically adequate CD36-FA interactions activates AMPK (Samovski et al., ) contributing to the maintenance of cellular fatty acids homeostasis. Pointing out on the importance of CD36 in cellular fatty acid homeostasis, CD36-deficient mice are resistant to alcohol- and high-carbohydrate-induced hepatic steatosis (Clugston et al., ). Therefore, CD36, in particular dysmetabolic conditions, by suppressing AMPK activation, may enhance DNL and thereby promote cancer cell proliferation. Indeed, it has been recently shown that cancer cells that express high levels of the fatty acid receptor CD36 and lipid metabolism genes, are unique in their ability to initiate metastasis in the presence of an excess of dietary fat (Pascual et al., ). Arrows in red depict metabolic dysfunction pathways, in blue physiological pathways. Abbreviations: FA, fatty acids; PPP, pentose-phosphate pathway.
